Decreased, all-trans retinoic acid (atRA) concentration leads to Disrupted, initiation of meiosis of oogonia in the ovary
Key event relationship 2477, AOP-Wiki
Upstream event: Decreased, all-trans retinoic acid (atRA) concentration
Downstream event: Disrupted, initiation of meiosis of oogonia in the ovary

Taxa (evidence): mouse (high), human (low), rat (moderate)
Life stages: Foetal (high)
Sex: Female (high)

Part of:
- Decreased ALDH1A (RALDH) activity leading to decreased fertility via disrupted meiotic initiation of fetal oogonia (AOP 398)

Description:
All-trans retinoic acid (atRA) is the active metabolite of vitamin A and is involved in regulating a large number of developmental processes (Bushue & Wan, 2010; Ghyselinck & Duester, 2019). atRA is produced in spatial and temporal gradients, and these patterns are maintained by regulated expression of the synthesis and degradation enzymes of the atRA pathway (Kedishvili, 2013).The presence of atRA in the fetal ovaries induces germ cells to enter meiosis (Spiller et al, 2017). The initiation of meiosis at this time during fetal life is critical for maintenance of the germ line throughout development and establishment of the oocyte pool at birth. If atRA is not present at the correct time and at sufficient concentration, meiotic initiation is either delayed or prevented from occurring, ultimately disrupting germ cell development.
All-trans retinoic acid (atRA) is the active metabolite of vitamin A and is involved in regulating a large number of developmental processes (Bushue & Wan, 2010; Ghyselinck & Duester, 2019). atRA is produced in spatial and temporal gradients, and these patterns are maintained by regulated expression of the synthesis and degradation enzymes of the atRA pathway (Kedishvili, 2013).

Evidence collection:
A broad search was initially performed in PubMed (15-06-2021) using search terms “Retinoic acid AND meiosis AND ovary”, resulting in 100 publications. Based on Title and Abstract screening, retrieved publications were sorted into three categories: ‘relevant’, ‘maybe relevant’ and ‘not relevant’. Papers in the ‘maybe relevant’ category were further screened by whole article reading and subsequently categorized as ‘relevant’ or ‘not relevant’. A total 39 articles were deemed relevant for this KER.

Weight of evidence:
The majority of evidence for this KER comes from rodent studies. In pregnant rats, depletion of vitamin A, the precursor of atRA, leads to an inability of ovarian germ cells to initiate meiosis (Li & Clagett-Dame, 2009). Further studies in mice have produced strong evidence that atRA acts as a meiosis-inducing factor in oogonia of the ovaries, although there are some conflicting data depending on which techniques are used (Griswold et al, 2012; Spiller & Bowles, 2022). Evidence for the same mechanisms in human fetal ovaries is less substantiated and there may be species differences, particularly the manner in which atRA is made available (reviewed by (Jørgensen & Rajpert-De Meyts, 2014). In humans, evidence to support the KER comes from studies using explanted ovary culture.

Biological plausibility:
In mammalian germ cells, the initiation and progression of meiosis is critically dependent on the expression of Stimulated by retinoic acid gene 8 (Stra8). In mice, deleting Stra8 leads to infertility in both males and females due to meiotic failure (Anderson et al, 2008; Baltus et al, 2006; Mark et al, 2008). What regulates the temporal expression of Stra8, and other factors (such as Rec8 and Dazl) in the germ cells is not completely clear, but there is strong evidence to support an important role for atRA (Bowles et al, 2006; Feng et al, 2021; Griswold et al, 2012; Koubova et al, 2014; Soh et al, 2015).
In the fetal mouse ovary, entry into meiosis, preceded by Stra8 expression, occurs in an overlapping anterior-to-posterior wave from E12.5 (Bowles et al, 2006; Menke et al, 2003). Stra8 is also expressed in rat oogonia at comparative developmental stages to the mouse (Liu et al, 2020). atRA can similarly upregulate Stra8 in vitro, but this is restricted to pluripotent cell lines(Feng et al, 2021; Oulad-Abdelghani et al, 1996; Wang et al, 2016). Culture of mouse skin-derived stem cells with atRA stimulates the formation of functioning gametes and improves oogonia-like cells entry into meiosis (Dyce et al, 2018; Miyauchi et al, 2017). Stra8 expression cannot be induced by atRA in non-pluripotent cell lines, nor in somatic cells in vivo (Feng et al, 2021).
Exposure of pre-meiotic tammar (marsupial) ovaries to atRA induces Stra8 expression and oogonial meiotic entry (Hickford et al, 2017). Culturing fetal mouse ovaries in the presence of atRA increases the number of meiotic oocytes (Livera et al, 2000) and the same phenomenon is observed in cultured human fetal ovaries (Jørgensen et al, 2015).
In mouse ovaries lacking the atRA synthesizing enzyme ALDH1A1, the onset of germ cell meiosis is delayed (Bowles et al, 2016). This supports a previous study showing that atRA derived from the ovary (rather than mesonephros) is sufficient to initiate meiosis in mice (Mu et al, 2013). In humans, the local synthesis of atRA by ALDH1A enzymes within the ovary may also be involved in meiotic regulation (Childs et al, 2011; Le Bouffant et al, 2010). In two recent studies looking at mouse ovaries lacking all known atRA synthesizing enzymes (Chassot et al, 2020) or RA receptors (Vernet et al, 2020), expression of Stra8 was delayed, albeit some meiosis was still observed in these mice.

Empirical evidence:
Animal models
Model | Relevant observations | Reference
Vitamin A deficient (VAD) rats | Oocytes fail to enter meiosis in ovaries of VAT rats due to atAR deficiency. Meiotic entry measured by SYCP3 expression was detected in 10% and 30% of germ cells in rats fed severely deficient (1.5ug of atRA per gram of diet) and moderately deficient (12ug of atRA per gram of diet) atRA diets, respectively, whilst controls had 70% of germ cells enter meiosis. The expression of the atRA-responsive gene, Stra8, was reduced by approximately 90% and 50% in the severely and moderately atRA-deficient ovaries, respectively, compared with the atRA-sufficient controls. | (Li & Clagett-Dame, 2009)
In vitro/ex vivo
Study type | Species | Compound | Effect Dose | Duration | Results | Reference
Fetal ovaries in culture | Mouse | WIN 18,446 (ALDH1A2 inhibitor) | 2 µM | 3-12 d | Reduced Stra8 expression and germ cell loss. | (Rosario et al, 2020)
Fetal ovaries in culture | Mouse | BMS-189453 (RAR antagonist) | 1 µM | 3 d | Reduced STRA8-positve germ cells without overall oocyte loss | (Minkina et al, 2017)
Embryonic stem cells | Mouse | ATRA | 100 nM | | Activates meiosis-related gene network | (Aoki & Takada, 2012)
Embryonic stem cells | Mouse | BMS-493 (RAR antagonist) | 10 µM | | Inhibition of expression meiosis-related genes | (Aoki & Takada, 2012)
Naked oocytes, matured | Mouse | ATRA | 2 µM | 24 h | Culture in presence of atRA increased meiosis resumption and formation of metaphase II oocytes | (Tahaei et al, 2011)
fetal ovaries in culture | Human | ATRA | 1 µM | 1-3 d | atRA strongly promote initiation of germ cell meiosis | (le Bouffant et al, 2010)
fetal ovaries in culture | Human | BMS-189453 (RAR antagonist) | 10 µM | 14 d | Partial inhibition of meiotic entry of germ cells | (le Bouffant et al, 2010)
fetal ovaries in culture | Human | Citral | 55 µM | 14 d | Partial inhibition of meiotic entry of germ cells by inhibiting RA synthesizing enzymes | (le Bouffant et al, 2010)
Fetal ovaries in culture | Mouse | AGN193109 (RAR antagonist) | 5 µM | 48 h or 72 h | Meiotic program inhibited | (Bowles et al, 2006)
Fetal ovaries in culture | Mouse | BMS-204493 (RAR antagonist) | 5 µM | 2 d | Stra8 expression not upregulated in germ cells, marker for failed initiation of meiosis | (Koubova et al, 2006)
Fetal ovaries in culture | Mouse | ATRA | 1 µM | | Acceleration of germ cells into meiosis, reduction in total number of germ cells | (Livera et al, 2000)
Fetal ovaries in culture | Mouse | CD0336 (RARα agonist) | 1 nM | | Acceleration of germ cells into meiosis, reduction in total number of germ cells | (Livera et al, 2000)
Naked oocytes, matured | Camel | ATRA | 20 µM | 24 h | Stimulates meiosis and promotes oocyte viability | (Saddeldin et al, 2019)
Fetal ovaries in culture | Chicken | ATRA | 1 µM | | Stimulates meiotic initiation. | (Yu et al, 2013)

Uncertainties and inconsistencies:
Mouse deletion models for the atRA synthesis enzymes Aldh1a1, Aldh1a2 and Aldh1a3 showed decreased expression of Stra8 in double (Aldh1a2/3) and triple (Aldh1a1/2/3) knockouts, although ultimately some germ cells were observed undergoing meiosis in these ovaries, suggesting that atRA is not essential for meiotic onset or progression(Chassot et al, 2020; Kumar et al, 2011). Similarly, transgenic mice lacking the three atRA nuclear receptors (RAR-α, -β, -γ) showed reduced levels of Stra8, although ultimately some germ cells were observed undergoing meiosis and were capable of producing live offspring (Vernet et al, 2020). Whether or not these models led to impaired fertility (such as sub-fertility) has not been elucidated and the size of their oocyte pools were not determined. In addition, the completeness of the genetic deletions in these models is not clear (discussed in (Spiller & Bowles, 2022)).
Gain of function mouse ovary models for CYP26A1 and CYP26B1 show that CYP26B1 can prevent oocytes from entering meiosis (as assessed by failure to induce Stra8 expression), whereas CYP26A1 does not have the same effect despite being a potent atRA degrading enzyme. This suggests that CYP26B1 works by additional mechanism(s) other than RA degradation (Bellutti et al, 2019).

Known modulating factors:
No modulating factors are currently known to alter the quantitative relationship between the two KEs.

Quantitative understanding:
The quantitative knowledge pertaining to this KER is very limited as little is known about 1) the levels of endogenous atRA produced in the ovaries in different mammals and 2) the levels of atRA required to achieve meiotic initiation.

Response-response relationship:
In vitro and ex vivo, it has been conclusively shown that low levels (as low as 1uM) of exogenous atRA can induce germ cells to enter meiosis in mice (Bowles et al, 2010) and rats (Livera et al, 2000) and, similarly, that it is necessary to achieve meiosis in in vitro-derived oocytes via primordial germ cells (PGCs)/PGC-like cells (PGCLCs) (Miyauchi et al, 2017). Yet, its exact role in vivo is under debate.
Whilst the relative levels of endogenous atRA produced by the ovary (for any species) remains unknown, similarly, the quantitative relationship between atRA levels and induction of meiosis also remains unclear. As such, the quantitative understanding of how much atRA needs to be reduced to prevent germ cells to enter meiosis in vivo is rated low.

Time scale:
The time-scale for this KER is relatively short, limited to just a couple of days in e.g. mouse models. The induction of meiosis occurs shortly after the germ cells have colonized the ovary and occurs asynchronously (Bullejos & Koopman, 2004) (in mice this begins at E13.5 and is completed for all germ cells 2 days later at E15.5). Proliferation is halted and cells progress through leptonema, zygonema, pachynema, and arrest in diplonema of prophase I prior to birth (Zamboni, 1986). Time and duration of oogenesis varies between species, with rats the shortest duration of only 1-2 days, with other mammals such as pigs, cows, monkeys and humans lasting months (Peters, 1970).
The rat model of vitamin A deficiency (VAD) revealed severe defects to meiosis induction when Vitamin A was restricted/removed from the diet at E10.5, which is just 3 days prior to normal meiotic induction (Li & Clagett-Dame, 2009). Shorter time-frames have not been assessed to date, nor has rescue of VAD during later embryonic time-points been attempted.

Feedback loops:
During development, retinoic acid homeostasis is regulated by feedback loops, as both too much and too little RA can have deleterious effects on the embryo or fetus. The availability of atRA is regulated locally by maintaining a balance between synthesis (ALDH1 enzymes) and metabolism (CYP26 enzymes) (Kedishvili, 2013; Niederreither & Dollé, 2008; Roberts, 2020; Teletin et al, 2017).
The expression of Aldh1a2 and Cyp26a1 can act as part of a negative feedback loop in response to changes in RA levels. Exogenous atRA suppresses expression of Aldh1a2 (Niederreither et al, 1997) whereas blocking atRA signalling increases expression of Aldh1a2. Although Cyp26 expression does not require atRA, addition of atRA greatly increases the expression of Cyp26a1, and conversely, reduced levels of atRA reduces Cyp26a1 expression (de Roos et al, 1999; Hollemann et al, 1998; Ross & Zolfaghari, 2011; Sirbu et al, 2005). Negative feedback loops also extend to the enzymes that convert retinol to all-trans retinaldehyde as well as other related enzymes (Feng et al, 2010; Strate et al, 2009), including Ski, which seem to have cell-type specific roles (Melling et al, 2013; Niederreither & Dollé, 2008).

References:
Anderson EL, Baltus AE, Roepers-Gajadien HL, Hassold TJ, de Rooij DG, van Pelt AMM, Page DC (2008) Stra8 and its inducer, retinoic acid, regulate meiotic initiation in both spermatogenesis and oogenesis in mice. Proc Natl Acad Sci U S A 105: 14976-14980
Aoki T, Takada T (2012) Bisphenol A modulates germ cell differentiation and retinoic acid signaling in mouse ES cells. Reprod Toxicol 34: 463-470
Baltus AE, Menke DB, Hu YC, Goodheart ML, Carpenter AE, de Rooij DG, Page DC (2006) In germ cells of mouse embryonic ovaries, the decision to enter meiosis precedes premeiotic DNA replication. Nat Genet 38: 1430-1434
Bellutti L, Abby E, Tourpin S, Messiaen S, Moison D, Trautmann E, Guerquin MJ, Rouiller-Fabre V, Habert R, Livera G (2019) Divergent Roles of CYP26B1 and Endogenous Retinoic Acid in Mouse Fetal Gonads. Biomolecules 9: 536
Bowles J, Feng CW, Miles K, Inseson J, Spiller CM, Koopman P (2016) ALDH1A1 provides a source of meiosis-inducing retinoic acid in mouse fetal ovaries. Nat Commun 7: 10845
Bowles J, Feng CW, Spiller CM, Davidson TL, Jackson A, Koopman P (2010) FGF9 suppresses meiosis and promotes male germ cell fate in mice. Dev Cell 19: 440-449
Bowles J, Knight D, Smith C, Wilhelm D, Richman J, Mamiya S, Yashiro K, Chawengsaksophak K, Wilson MJ, Rossant J, Hamada H, Koopman P (2006) Retinoid signaling determines germ cell fate in mice. Science 312: 596-600
Bullejos M, Koopman P (2004) Germ cells enter meiosis in a rostro-caudal wave during development of the mouse ovary. Mol Reprod Dev 68: 422-428
Bushue N, Wan YJY (2010) Retinoid pathway and cancer therapeutics. Adv Drug Deliv Rev 62: 1285-1298
Chassot AA, Le Rolle M, Jolivet G, Stevant I, Guigonis JM, Da Silva F, Nef S, Pailhoux E, Schedl A, Ghyselinck NB, Chaboissier MC (2020) Retinoic acid synthesis by ALDH1A proteins is dispensable for meiosis initiation in the mouse fetal ovary. Sci Adv 6: eaaz1261
Childs AJ, Cowan G, Kinnell HL, Anderson RA, Saunders PTK (2011) Retinoic Acid signalling and the control of meiotic entry in the human fetal gonad. PLoS One 6: e20249
de Roos K, Sonneveld E, Compaan B, ten Berge D, Durston AJ, van der Saag PT (1999) Expression of retinoic acid 4-hydroxylase (CYP26) during mouse and Xenopus laevis embryogenesis. Mech Dev 82: 205-211
Dyce PW, Tenn N, Kidder GM (2018) Retinoic acid enhances germ cell differentiation of mouse skin-derived stem cells. J Ovarian Res 11: 19
Feng CW, Burnet G, Spiller CM, Cheung FKM, Chawengsaksophak K, Koopman P, Bowles J (2021) Identification of regulatory elements required for Stra8 expression in fetal ovarian germ cells of the mouse. Development 148: dev194977
Feng L, Hernandez RE, Waxman JS, Yelon D, Moens CB (2010) Dhrs3a regulates retinoic acid biosynthesis through a feedback inhibition mechanism. Dev Biol 338: 1-14
Ghyselinck NB, Duester G (2019) Retinoic acid signaling pathways. Development 146: dev167502
Griswold MD, Hogarth CA, Bowles J, Koopman P (2012) Initiating meiosis: the case for retinoic acid. Biol Reprod 86: 35
Hickford DE, Wong SFL, Frankenberg SR, Shaw G, Yu H, Chew KY, Renfree MB (2017) Expression of STRA8 is conserved in therian mammals but expression of CYP26B1 differs between marsupials and mice. Biol Reprod 97: 217-229
Hollemann T, Chen Y, Grunz H, Pieler T (1998) Regionalized metabolic activity establishes boundaries of retinoic acid signalling. EMBO J 17: 7361-7372
Jørgensen A, Nielsen JE, Perlman S, Lundvall L, Mitchell RT, Juul A, Rajpert-De Meyts E (2015) Ex vivo culture of human fetal gonads: manipulation of meiosis signalling by retinoic acid treatment disrupts testis development. Hum Reprod 30: 2351-2363
Jørgensen A, Rajpert-De Meyts E (2014) Regulation of meiotic entry and gonadal sex differentiation in the human: normal and disrupted signaling. Biomol Concepts 5: 331-341
Kedishvili NY (2013) Enzymology of retinoic acid biosynthesis and degradation. J Lipid Res 54: 1744-1760
Koubova J, Hu YC, Bhattacharyya T, Soh YQS, Gill ME, Goodheart ML, Hogarth CA, Griswold MD, Page DC (2014) Retinoic acid activates two pathways required for meiosis in mice. PLoS Genet 10: e1004541
Koubova J, Menke DB, Zhou Q, Capel B, Griswold MD, Page DC (2006) Retinoic acid regulates sex-specific timing of meiotic initiation in mice. Proc Natl Acad Sci U S A 103: 2474-2479
Kumar S, Chatzi C, Brade T, Cunningham TJ, Zhao X, Duester G (2011) Sex-specific timing of meiotic initiation is regulated by Cyp26b1 independent of retinoic acid signalling. Nat Commun 2: 151
Le Bouffant R, Guerquin MJ, Duquenne C, Frydman N, Coffigny H, Rouiller-Fabre V, Frydman R, Habert R, Livera G (2010) Meiosis initiation in the human ovary requires intrinsic retinoic acid synthesis. Hum Reprod 25: 2579-2590
Li H, Clagett-Dame M (2009) Vitamin A deficiency blocks the initiation of meiosis of germ cells in the developing rat ovary in vivo Biol Reprod 81: 996-1001
Liu Y, Fan X, Yue M, Yue W, Zhang X, Zhang J, Ren G, He J (2020) Expression and localization of meiosis-associated protein in gonads of female rats at different stages. Acta Histochemica 122: 151509
Livera G, Rouiller-Fabre V, Valla J, Habert R (2000) Effects of retinoids on the meiosis in the fetal rat ovary in culture. Mol Cell Endocrinol 165: 225-231
Mark M, Jacobs H, Oulad-Abdelghani M, Dennefeld C, Féret B, vernet N, Codreanu CA, Chambon P, Ghyselinck NB (2008) STRA8-deficient spermatocytes initiate, but fail to complete, meiosis and undergo premature chromosome condensation. J Cell Sci 121: 3233-3242
Melling MA, Friendship CR, Shepherd TG, Drysdale TA (2013) Expression of Ski can act as a negative feedback mechanism on retinoic acid signaling Dev Dyn 242: 604-613
Menke DB, Koubova J, Page DC (2003) Sexual differentiation of germ cells in XX mouse gonads occurs in an anterior-to-posterior wave. Dev Biol 262: 303-312
Minkina A, Lindeman RE, Gearhart MD, Chassot AA, Chaboissier MC, Ghyselinck NB, Bardwell VJ, Zarkower D (2017) Retinoic acid signaling is dispensable for somatic development and function in the mammalian ovary. Dev Biol 424: 208-220
Miyauchi H, Ohta H, Nagaoka S, Nakaki F, Sasaki K, Hayashi K, Yabuta Y, Nakamura T, Yamamoto T, Saitou M (2017) Bone morphogenetic protein and retinoic acid synergistically specify female germ-cell fate in mice. EMBO J 36: 3100-3119
Mu X, Wen J, Guo M, Wang J, Li G, Wang Z, Teng Z, Cui Y, Xia G (2013) Retinoic acid derived from the fetal ovary initiates meiosis in mouse germ cells. J Cell Physiol 228: 627-639
Niederreither K, Dollé P (2008) Retinoic acid in development: towards an integrated view. Nat Rev Genet 9: 541-553
Niederreither K, McCaffery P, Dräger UC, Chambon P, Dollé P (1997) Restricted expression and retinoic acid-induced downregulation of the retinaldehyde dehydrogenase type 2 (RALDH-2) gene during mouse development. Mech Dev 62: 67-78
Oulad-Abdelghani M, Bouillet P, Décimo D, Gansmuller A, Heyberger S, Dollé P, Bronner S, Lutz Y, Chambon P (1996) Characterization of a premeiotic germ cell-specific cytoplasmic protein encoded by Stra8, a novel retinoic acid-responsive gene. J Cell Biol 135: 469-477
Peters H (1970) Migration of gonocytes into the mammalian gonad and their differentiation. Philos Trans R Soc Lond B Biol Sci 259: 91-101
Roberts C (2020) Regulating Retinoic Acid Availability during Development and Regeneration: The Role of the CYP26 Enzymes. J Dev Biol 8: 6
Rosario R, Stewart HL, Walshe E, Anderson RA (2020) Reduced retinoic acid synthesis accelerates prophase I and follicle activation. Reproduction 160: 331-341
Ross AC, Zolfaghari R (2011) Cytochrome P450s in the regulation of cellular retinoic acid metabolism. Annu Rev Nutr 31: 65-87
Saddeldin IM, Swelum AA, Elsafadi M, Mahmood A, Yaqoob SH, Alfayez M, Alowaimer AN (2019) Effects of all-trans retinoic acid on the in vitro maturation of camel (Camelus dromedarius) cumulus-oocyte complexes. J Reprod Dev 65: 215-221
Sirbu IO, Gresh L, Barra J, Duester G (2005) Shifting boundaries of retinoic acid activity control hindbrain segmental gene expression. Development 132: 2611-2622
Soh YQS, Junker JP, Gill ME, Mueller JL, van Oudenaarden A, Page DC (2015) A Gene Regulatory Program for Meiotic Prophase in the Fetal Ovary. PLoS Genet 11: e1005531
Spiller C, Koopman P, Bowles J (2017) Sex Determination in the Mammalian Germline. Annu Rev Genet 51: 265-285
Spiller CM, Bowles J (2022) Instructing mouse germ cells to adopt a female fate. Sex Dev In Press
Strate I, Min TH, Iliev D, Pera EM (2009) Retinol dehydrogenase 10 is a feedback regulator of retinoic acid signalling during axis formation and patterning of the central nervous system. Development 136: 461-472
Tahaei LS, Eimani H, Yazdi PE, Ebrahimi B, Fathi R (2011) Effects of retinoic acid on maturation of immature mouse oocytes in the presence and absence of a granulosa cell co-culture system. J Assist Reprod Genet 28: 553-558
Teletin M, Vernet N, Ghyselinck NB, Mark M (2017) Roles of Retinoic Acid in Germ Cell Differentiation. Curr Top Dev Biol 125: 191-225
Vernet N, Condrea D, Mayere C, Féret B, Klopfenstein M, Magnant W, Alunni V, Teletin M, Souali-Crespo S, Nef S, Mark M, Ghyselinck NB (2020) Meiosis occurs normally in the fetal ovary of mice lacking all retinoic acid receptors. Sci Adv 6: eaaz1139
Wang S, Wang X, Ma L, Lin X, Zhang D, Li Z, Wu Y, Zheng C, Feng X, Liao S, Feng Y, Chen J, Hu X, Wang M, Han C (2016) Retinoic Acid Is Sufficient for the In Vitro Induction of Mouse Spermatocytes. Stem Cell Reports 7: 80-94
Yu M, Yu P, Leghari IH, Ge C, Mi Y, Zhang C (2013) RALDH2, the enzyme for retinoic acid synthesis, mediates meiosis initiation in germ cells of the female embryonic chickens Amino Acids 44: 405-412
Zamboni L (1986) Meiosis as a sexual dimorphic character of germinal cell differentiation. Tokai J Exp Clin Med 11: 377-390